LPS core biosynthesis in Rickettsia conorii (strain ATCC VR-613 / Malish 7)

Class: Bacterial outer membrane biogenesis

Member: 3-deoxy-D-manno-octulosonic acid transferase, gene waaA (RC0118), UniProt Q92JE9, EC 2.4.99.12
  lipid IVA (E. coli) + CMP-3-deoxy-beta-D-manno-octulosonate = alpha-Kdo-(2->6)-lipid IVA (E. coli) + CMP + H(+) [RHEA:28066]
  Location: Cell inner membrane; Single-pass membrane protein; Cytoplasmic side
